MNXR96329: Butanediol transporter external

Reaction: (R,R)-butane-2,3-diol [side 1] = (R,R)-butane-2,3-diol [side 2]
Mass and charge balanced. Transport between compartments.
Compounds:
- (R,R)-butane-2,3-diol (MNXM2757; chebi:16982), C4H10O2, charge 0, SMILES C[C@@H](O)[C@@H](C)O

The same reaction in each source database:
- BiGG BTDDtex (Butanediol transporter external): R R  2 3 Butanediol C4H10O2 [periplasm] = R R  2 3 Butanediol C4H10O2 [extracellular]
- BiGG BTDDtpp (Butanediol pasive diffusion): R R  2 3 Butanediol C4H10O2 [cytosol] = R R  2 3 Butanediol C4H10O2 [periplasm]
- BiGG BTDt_RR (R R butanediol transport): R R  2 3 Butanediol C4H10O2 [extracellular] = R R  2 3 Butanediol C4H10O2 [cytosol]
- BiGG EX_btd_RR_e (R R 2 3 Butanediol exchange): R R  2 3 Butanediol C4H10O2 [model boundary] = R R  2 3 Butanediol C4H10O2 [extracellular]
- ModelSEED rxn11322 ((R,R)-butanediol transport; BTDt-RR; transport of 2,3-butanediol (passive)): BDOH [inside] = BDOH [outside]
- VMH BTD_RRtex: R_R__2_3_Butanediol [extracellular] => R_R__2_3_Butanediol [periplasm]
- VMH BTDt1_RR: R_R__2_3_Butanediol [cytosol] => R_R__2_3_Butanediol [extracellular]
- VMH BTDt1_RRpp: R_R__2_3_Butanediol [cytosol] => R_R__2_3_Butanediol [periplasm]
